Tricarboxylic acid (TCA) cycle, disrupted leads to Mitochondrial electron transport chain, disrupted
Key event relationship 3710, AOP-Wiki
Upstream event: Tricarboxylic acid (TCA) cycle, disrupted
Downstream event: Mitochondrial electron transport chain, disrupted

Part of:
- Increase of intracellular copper leading to cuproptosis via interference with energy metabolism (AOP 590)